The neuron-to-astrocyte Wnt5a-ROR2 signaling pathway in OIH development
Development of opioid-induced hyperalgesia depends on reactive astrocytes controlled by Wnt5a signaling. Xin Liu, et al. Mol Psychiatry. ;28(2):767-779. PMC10388343, F8

Wnt5a-ROR2 signaling controls morphine-induced astrogliosis and astrocytic IL-1β activation. IL-1β is activated by the inflammasome, and feedback to neurons induces OIH.
